A KEGG ortholog group

[Pathways]
Glycosaminoglycan biosynthesis - keratan sulfate (map00533)

[Functional classification]
KEGG Orthology (KO) > Brite Hierarchies > Protein families: metabolism > Glycosyltransferases
Glycosyltransferases > Unclassified > Sulfotransferases

This ortholog is carbohydrate 6-sulfotransferase 4.
KEGG ortholog K04746
Symbol: CHST4
EC: 2.8.2.-

[Genes in model organisms]
Homo sapiens (human): CHST4
Mus musculus (house mouse): Chst4
Rattus norvegicus (rat): Chst4

[Cross-references]
GO: 0008146

[References]
Bistrup A et al. Sulfotransferases of two specificities function in the reconstitution of high endothelial cell ligands for L-selectin. J Cell Biol 145:899-910 (1999) PMID:10330415
